Organism: Parasynechococcus marenigrum (strain WH8102)

Sub-pathway: chorismate from D-erythrose 4-phosphate and phosphoenolpyruvate
Step 2 of 7: 3-dehydroquinate synthase, gene aroB (SYNW1310), UniProt Q7U6M8, EC 4.2.3.4
  7-phospho-2-dehydro-3-deoxy-D-arabino-heptonate = 3-dehydroquinate + phosphate [RHEA:21968]
  Cofactors: NAD(+), Co(2+), Zn(2+)
  Location: Cytoplasm
  Evidence for the pathway: by sequence model
Step 3 of 7: 3-dehydroquinate dehydratase, gene aroQ (SYNW1938), UniProt Q7U4X5, EC 4.2.1.10
  3-dehydroquinate = 3-dehydroshikimate + H2O [RHEA:21096]
  Evidence for the pathway: by sequence model
Step 5 of 7: Shikimate kinase, gene aroK (SYNW2202), UniProt Q7U469, EC 2.7.1.71
  shikimate + ATP = 3-phosphoshikimate + ADP + H(+) [RHEA:13121]
  Cofactors: Mg(2+)
  Location: Cytoplasm
  Function: Catalyzes the specific phosphorylation of the 3-hydroxyl group of shikimic acid using ATP as a cosubstrate.
  Evidence for the pathway: by sequence model
Step 6 of 7: 3-phosphoshikimate 1-carboxyvinyltransferase, gene aroA (SYNW1005), UniProt Q7U7H8, EC 2.5.1.19
  3-phosphoshikimate + phosphoenolpyruvate => 5-O-(1-carboxyvinyl)-3-phosphoshikimate + phosphate [RHEA:21256]
  Location: Cytoplasm
  Function: Catalyzes the transfer of the enolpyruvyl moiety of phosphoenolpyruvate (PEP) to the 5-hydroxyl of shikimate-3-phosphate (S3P) to produce enolpyruvyl shikimate-3-phosphate and inorganic phosphate.
  Evidence for the pathway: by sequence model
Step 7 of 7: Chorismate synthase, gene aroC (SYNW0308), UniProt Q7U9F0, EC 4.2.3.5
  5-O-(1-carboxyvinyl)-3-phosphoshikimate = chorismate + phosphate [RHEA:21020]
  Cofactors: FMNH2
  Evidence for the pathway: by sequence model

Pathway: chorismate biosynthesis (metabolic intermediate biosynthesis) in Parasynechococcus marenigrum (strain WH8102).
